Regulon: Lrp regulon
Species: Vibrio vulnificus CMCP6
Database: CollecTF
Regulator gene: Q7MLV6

Activated targets (1):
- VV1_0842: site CTGCTCATTTTCCAAT at NC_004459.3:849576-849591, Beta-gal reporter assay, DNAse footprinting, EMSA, PMID 22307757; site TGAGATTAATCAACAC at NC_004459.3:849810-849825, Beta-gal reporter assay, DNAse footprinting, EMSA, PMID 22307757; site GCTGTATATATAACTT at NC_004459.3:849943-849958, Beta-gal reporter assay, DNAse footprinting, EMSA, PMID 22307757
